Reaction: all-trans-beta-carotene + O2 = 11-cis-retinal + all-trans-retinal
Mass and charge balanced.
Compounds:
- all-trans-beta-carotene (MNXM1108250; chebi:17579), C40H56, charge 0, SMILES CC1=C(/C=C/C(C)=C/C=C/C(C)=C/C=C/C=C(C)/C=C/C=C(C)/C=C/C2=C(C)CCCC2(C)C)C(C)(C)CCC1
- O2 (MNXM735438; chebi:15379), O2, charge 0, SMILES O=O
- 11-cis-retinal (MNXM1364166; chebi:16066), C20H28O, charge 0, SMILES CC1=C(/C=C/C(C)=C/C=C\C(C)=C\C=O)C(C)(C)CCC1
- all-trans-retinal (MNXM1364167; chebi:17898), C20H28O, charge 0, SMILES CC1=C(/C=C/C(C)=C/C=C/C(C)=C/C=O)C(C)(C)CCC1

The same reaction in each source database:
- MetaCyc: beta-carotene + dioxygen => 11-cis-retinal + all-trans-retinal
- ModelSEED: O2 + beta-Carotene = Retinal + 11-cis-Retinal

Names: carotenoid isomerooxygenase
EC numbers: 1.13.11.65 (carotenoid isomerooxygenase)
Source identifiers: MetaCyc RXN-13364, ModelSEED rxn41484
MetaNetX MNXR118047
